Dnm1l-Mff complex
Mus musculus, CORUM

Residing in the cytosol as dimers and tetramers, Drp1 is recruited by receptors (Mff; Fis1; MiD51 and MiD49) on the mitochondrial outer membrane, where it further assembles into a helical ring that drives division via GTP-dependent constriction.

Synonyms: Drp1-Mff complex
Functions: mitochondrial fission
Purification: cosedimentation
Reference: PMID 26446846

Subunits (2):
- Dnm1l (dynamin 1-like): Dynamin-1-like protein
- Mff (mitochondrial fission factor): Mitochondrial fission factor
